Candidate Homo sapiens genes, from OCR of the figure and alias matching: PTEN, MIR224, DKK1, DKK3, SMAD4, TRIM21, G6PD, TSC1, RIPK3, MTOR, TRAF6, KRAS, VEGFA
Candidate Mus musculus genes, from OCR of the figure and alias matching: Pten, Dkk1, Dkk3, Smad4, Trim21, Tsc1, Ripk3, Mtor, Traf6, Kras, Vegfa

Caption: Representative diagram of miRNAs acting as oncogenes and their correlation with signaling pathways in renal cancer. The picture mainly demonstrates that miR-224/193a-3p and miR-501-5p improve PI3K/AKT and mTOR signaling pathway through increasing the level of PI3K, AKT, and p-mTOR, respectively. On the contrary, miR-19, miR-122, and miR-92b-3p inhibit the expression of PTEN, and FOXO3 and TSC1 exert the same effect. miR-21 and miR-223-3p facilitate the VEGF and RAS/MAPK signaling pathway by augmenting the levels of VEGFA/c-jun and KRAS, respectively. Moreover, miR-125b and miR-543 increase the Wnt signaling pathway by decreasing the expression of DKK3 and DDK1, respectively. miR-452-5p activates the TGF-β signaling pathway by decreasing the expression of SMAD4. In addition, miR-146a-5p and miR-146b-5p target G6PD and TARL6, and thus are involved in PPP metabolism and inflammation mechanism, respectively. PI3k – phosphatidylinositol 3-kinase; p-AKT – p-protein kinase B; mTOR – mammalian target of rapamycin; PTEN – phosphatase and tensin homolog deleted on chromosome 10; FOXO3 – forkhead box O3; TSC1 – tuberous sclerosis complex subunit 1; VEGFA – vascular endothelial growth factor A; KRAS – Kirsten rat sarcoma viral oncogene; DKK1/3 – Dickkopf1/3; SMAD4 – SMAD family member 4; G6PD – glucose-6-phosphate dehydrogenase; TRAF6 – TNF receptor associated factor 6.
Paper: A Review of Recent Research on the Role of MicroRNAs in Renal Cancer. Longfei Yang, et al. Med Sci Monit. 2021;27:e930639-1-e930639-17. PMC8114846, F2
Pathway figure: Review of Recent Research on the Role of MicroRNAs in Renal Cancer
